microRNA: hsa-miR-132-3p
Species: Homo sapiens
Database: miRTarBase
Content: experimentally tested microRNA to target interactions; genes are those of the organism named

Repressed targets with strong evidence (35):
- CCNB1 (cyclin B1): Western blot;qRT-PCR; PMID 21329664
- TLN2 (talin 2): Luciferase reporter assay; PMID 22310291, 22330136
- HBEGF (heparin binding EGF like growth factor): Luciferase reporter assay, Microarray, qRT-PCR, Western blot (site AAGUGCCUAGACUGUUACUUUGGCAAUUU); Luciferase reporter assay (site GACUGUU); PMID 21853268, 22310291
- SOX5 (SRY-box transcription factor 5): Luciferase reporter assay, Western blot (site ACUUUCUCAUACACUGACUGUUA); PMID 25305446
- MUC13 (mucin 13, cell surface associated): Immunohistochemistry, Luciferase reporter assay, qRT-PCR, Western blot (site UUAUUAUUUGUUCUUGACUGUUA); PMID 28339011
- TJAP1 (tight junction associated protein 1): Luciferase reporter assay (site caaccuuggcucuagacuguua); PMID 23184980
- RASA1 (RAS p21 protein activator 1): Immunoblot, Western blot; PMID 21868695
- OCLN (occludin): PAR-CLIP, luciferasereporterassay, westernblotting, qrt-pcr; PMID 33563844
- GSK3B (glycogen synthase kinase 3 beta): Luciferase reporter assay, qRT-PCR, Western blotting (site CCCAGGAACTGTTATTAATGAG); PMID 34162557
- CRK (CRK proto-oncogene, adaptor protein): Luciferase reporter assay (site aucaaauggcgacagacuguuc); PMID 23184980
- SLC2A1 (solute carrier family 2 member 1): Luciferase reporter assay, qRT-PCR, Western blot; PMID 27398313
- SNHG16 (small nucleolar RNA host gene 16): Luciferase reporter assay, qRT-PCR; PMID 32335807
- RB1 (RB transcriptional corepressor 1): Luciferase reporter assay, Western blot, Reporter assay;Western blot;qRT-PCR (site uacuccauaaacagacuguua); Luciferase reporter assay, Western blot, Reporter assay;Western blot;qRT-PCR, microarray, rna-seq; PMID 21329664, 31426562
- BDNF (brain derived neurotrophic factor): qRT-PCR, Western blotting (site UGUGGUUUGUUGCCGUUGCCAAG); PMID 23704927
- SIRT1 (sirtuin 1): Luciferase reporter assay, Western blot; ChIP-seq, Immunoprecipitaion, Luciferase reporter assay, Microarray, qRT-PCR, Western blot (site AAAUAUAGCUGUUCUUUA, AAAUAUAGCUGUUUGGGA); Luciferase reporter assay, Western blot, Other, qrt-pcr (site TATTTTTACAGTGAAGACTGTTT); Luciferase reporter assay, Western blot, Other, qrt-pcr; PMID 19819989, 28383763, 32950974, 32219698
- CCNA2 (cyclin A2): Western blot;qRT-PCR; PMID 21329664
- MAPK1 (mitogen-activated protein kinase 1): Luciferase reporter assay, QRTPCR, Microarray, Western blot; PMID 25538559, 33154782
- SMAD2 (SMAD family member 2): GFP reporter assay, qRT-PCR, Western blot; PMID 25988335
- SPRY1 (sprouty RTK signaling antagonist 1): Luciferase reporter assay, Western blot; PMID 25945589
- CDKN1A (cyclin dependent kinase inhibitor 1A): qRT-PCR, Luciferase reporter assay, Western blot; PMID 20190813
- SOX6 (SRY-box transcription factor 6): Luciferase reporter assay, Western blot; PMID 27556448
- FOXO1 (forkhead box O1): Luciferase reporter assay, qRT-PCR, Western blot (site 5'UUUUCUCUGGUUUGUACUGUUAU3'); Luciferase reporter assay, Western blot (site ACUGUUA, TGACAAA); PMID 26298723, 27556448
- SPRED1 (sprouty related EVH1 domain containing 1): Luciferase reporter assay, Western blot (site UGGUUUCCUAGAAUAGACUGUUA, UGGUUUCCUAGAAUACAGUCUUA ); PMID 25945589
- EGFR (epidermal growth factor receptor): Immunohistochemistry, Luciferase reporter assay, qRT-PCR, Western blot (site 5'ggAGCACAAGCCACAAGUCUUCCa3', uaGACUGACUUGUUUGUCUUCCa3'); PMID 26452132
- SOX4 (SRY-box transcription factor 4): Immunoprecipitaion, Luciferase reporter assay, qRT-PCR, Western blot; PMID 26377202
- JPT1 (Jupiter microtubule associated homolog 1): Luciferase reporter assay, QRTPCR, Microarray, Western blot; PMID 25538559
- PIK3R3 (phosphoinositide-3-kinase regulatory subunit 3): Luciferase reporter assay, qRT-PCR, Western blot; PMID 26252738
- IRAK4 (interleukin 1 receptor associated kinase 4): Luciferase reporter assay (site AACAACUCACUUUGAGACUGUUG, AACAACUCACUUUGAGTGUCAUG); PMID 23264652
- AGO2 (argonaute RISC catalytic component 2): Immunoblot, Luciferase reporter assay, qRT-PCR; PMID 26475020
- GDF5 (growth differentiation factor 5): Luciferase reporter assay, Western blot; PMID 27556448
- RAF1 (Raf-1 proto-oncogene, serine/threonine kinase): Immunohistochemistry, Luciferase reporter assay, qRT-PCR, Western blot (site 5'cccucucagggagcAGUCUUCCa3', 5'cauGCUGAAUUUUGUCUUCCa3'); PMID 26452132
- KLHL11 (kelch like family member 11): Luciferase reporter assay, QRTPCR, Microarray, Western blot; PMID 25538559
- ARHGAP32 (Rho GTPase activating protein 32): Luciferase reporter assay, Western blot; Luciferase reporter assay; PMID 18577589, 19850129
- MMP9 (matrix metallopeptidase 9): Luciferase reporter assay; PMID 26319558
- YY1AP1 (YY1 associated protein 1): Luciferase reporter assay, qRT-PCR, Western blot; PMID 26096363

Weak evidence from CLASH, PMID 23622248 (10):
RPL7 ANXA2 RPS5 PARP10 RPSA NCKAP1 PDLIM7 RACK1 IRAK1 CSTF3

Weak evidence from HITS-CLIP, PMID 19536157 (3):
CALN1, TNRC6C, APBA1

Weak evidence from HITS-CLIP, PMID 23313552 (3):
- GID4 (GID complex subunit 4 homolog)
- USP8 (ubiquitin specific peptidase 8)
- IER3IP1 (immediate early response 3 interacting protein 1)

Weak evidence from HITS-CLIP, PMID 23706177 (2):
- DCAF17 (DDB1 and CUL4 associated factor 17)
- UBXN2A (UBX domain protein 2A)

Weak evidence from HITS-CLIP, PMID 23824327 (6):
CD226 ALKBH4 CYP20A1 SLC25A32 OLFML2A PHF20L1

Weak evidence from Microarray, PMID 17612493 (147):
AASDHPPT, ACTR2, ADAMTSL1, ADGRF4, ADH1A, ALK, ANKRD28, ANKRD29, ARF6, ARL13B, ARL14EP, ARL6IP6, ARR3, ATP6V0E1, B3GAT1, BNIP2, C8orf33, CA1, CALU, CAMSAP2, CASP7, CC2D1B, CCSER2, CD164, CD55,
CDH3, CFTR, CHL1, CHRNA5, CMTM3, CNTNAP1, COX8C, CR2, CST9L, CSTF2T, CTDSPL2, CYP26A1, CYP2E1, DEPDC7, DMGDH, DOCK10, EBPL, ECT2, EMILIN3, EOGT, EPHA4, ETNK2, EXOC5, EYA4, FABP7,
FAM199X, FAM221B, FAM81A, FAT3, FAT4, FBN3, FBXO28, FGF22, FKBP10, FRY, FUT1, GATA3, GCNT1, GJE1, GK, GNL3L, GSTCD, GTF2H1, HACD3, IMPA1, INTS8, KBTBD3, KCNJ9, KCTD4, KIR3DL1,
KIR3DL2, KRT6C, KRTAP4-11, LCA5, LFNG, LGR4, LIG4, LOXL1, MAP1B, MAP3K3, MDFIC, MEF2A, MLLT10, MMP13, MTMR10, MUC17, NAP1L1, NBN, NCS1, NDUFB10, NIPSNAP2, NR1D2, OAS2, OSBPL8, PIP5K1A,
PLA2G4C, PLPBP, PLSCR1, POLK, PRSS22, PRX, PSMA2, PSMD12, PTGS2, RNF128, RTEL1-TNFRSF6B, RTN4, S100A1, SAMSN1, SDF2, SEC61A1, SFXN2, SH3BGRL, SMCHD1, SMN1, SNX7, SPAST, SSR3, STAU1, STMN1,
SYNDIG1L, SYNE3, SYT14, TAF15, TBC1D9, TFPI, THBS1, TMEM47, TNFRSF17, TRIM23, TRIM36, TSPAN6, TUSC2, UBE2W, VDAC2, VPS13D, WNT3A, YKT6, ZDHHC2, ZNF148, ZNF236, ZNF652

Weak evidence from Microarray, RNA-seq, PMID 31669733 (1):
- HDAC3 (histone deacetylase 3)

Weak evidence from PAR-CLIP, HITS-CLIP, PMID 21572407 (1):
ACSL4

Weak evidence from PAR-CLIP, PMID 20371350 (4):
EIF2S3, PRAMEF1, ZNF711, ZNF724

Weak evidence from PAR-CLIP, PMID 21572407 (13):
RAB5B, NUP50, LIFR, ASF1A, LDLR, ZNF280B, BRWD1, TRUB1, GNB1, KPNA1, TSPAN12, RRS1, HSPA1B

Weak evidence from PAR-CLIP, PMID 22012620 (5):
- ART4 (ADP-ribosyltransferase 4 (inactive) (Dombrock blood group))
- CCDC169 (coiled-coil domain containing 169)
- PARP11 (poly(ADP-ribose) polymerase family member 11)
- POLR1F (RNA polymerase I subunit F)
- RAB18 (RAB18, member RAS oncogene family)

Weak evidence from PAR-CLIP, PMID 22100165 (2):
- HOOK3 (hook microtubule tethering protein 3)
- STAG1 (STAG1 cohesin complex component)

Weak evidence from PAR-CLIP, PMID 22291592 (1):
PRDM15

Weak evidence from PAR-CLIP, PMID 23446348 (4):
- CRTC1 (CREB regulated transcription coactivator 1)
- HS3ST3B1 (heparan sulfate-glucosamine 3-sulfotransferase 3B1)
- AMD1 (adenosylmethionine decarboxylase 1)
- FXR1 (FMR1 autosomal homolog 1)

Weak evidence from PAR-CLIP, PMID 23592263 (11):
- PFAS (phosphoribosylformylglycinamidine synthase)
- VMP1 (vacuole membrane protein 1)
- HOXC4 (homeobox C4)
- SLC38A2 (solute carrier family 38 member 2)
- FZD6 (frizzled class receptor 6)
- CHAC1 (ChaC glutathione specific gamma-glutamylcyclotransferase 1)
- ARID2 (AT-rich interaction domain 2)
- PLAGL2 (PLAG1 like zinc finger 2)
- ILRUN (inflammation and lipid regulator with UBA-like and NBR1-like domains)
- KDM5C (lysine demethylase 5C)
- EML4 (EMAP like 4)

Weak evidence from PAR-CLIP, PMID 23708386 (1):
- BMPER (BMP binding endothelial regulator)

Weak evidence from PAR-CLIP, PMID 24398324 (1):
- ELOC (elongin C)

Weak evidence from PAR-CLIP, PMID 26701625 (2):
DAZAP2, SETD5

Weak evidence from PAR-CLIP, PMID 27292025 (5):
OTUD3, MTO1, SH3TC2, GMNN, SLC10A7

Weak evidence from qRT-PCR, PMID 25864118 (1):
- FGF2 (fibroblast growth factor 2)
